N-Nitrosoguvacine
KEGG compound C19481

## Properties
  Formula: C6H8N2O3
  Exact mass: 156.0535
  Mol weight: 156.1393

## Cross-references
  CAS: 55557-01-2
  PubChem: 124490153
  ChEBI: 82511
